Relations of Homo sapiens CARD11 in PhosphoSitePlus, through Pathway Commons

CARD11 has its phosphorylation controlled by AKT1 [PMID 19706536, 24548923, 25245034, 27251275, 35230873]; CAMK2A [PMID 16809782]; CSNK1A1 [PMID 19118383, 26551667]; MAP4K1 [PMID 19706536, 24548923]; PRKCQ [PMID 16356853, 16356855, 16356856, 17098202, 17468049, 19706536 and 3 more].
CARD11 has its state changed by PRKCQ [PMID 16356853, 16356855, 16356856, 17098202, 17468049, 19706536 and 4 more].